TRNA-queuosine biosynthesis in Clostridium kluyveri (strain NBRC 12016)

Class: tRNA modification

Member: S-adenosylmethionine:tRNA ribosyltransferase-isomerase, gene queA (CKR_2781), UniProt B9E5Q7, EC 2.4.99.17
  7-aminomethyl-7-carbaguanosine(34) in tRNA + S-adenosyl-L-methionine = epoxyqueuosine(34) in tRNA + adenine + L-methionine + 2 H(+) [RHEA:32155]
  Location: Cytoplasm
  Evidence for the pathway: by sequence model
Member: Queuine tRNA-ribosyltransferase, gene tgt (CKR_2780), UniProt B9E5Q6, EC 2.4.2.29
  7-aminomethyl-7-carbaguanine + guanosine(34) in tRNA = 7-aminomethyl-7-carbaguanosine(34) in tRNA + guanine [RHEA:24104]
  Cofactors: Zn(2+)
  Function: Catalyzes the base-exchange of a guanine (G) residue with the queuine precursor 7-aminomethyl-7-deazaguanine (PreQ1) at position 34 (anticodon wobble position) in tRNAs with GU(N) anticodons (tRNA-Asp, -Asn, -His and -Tyr). Catalysis occurs through a double-displacement mechanism. The nucleophile active site attacks the C1' of nucleotide 34 to detach the guanine base from the RNA, forming a covalent enzyme-RNA intermediate. The proton acceptor active site deprotonates the incoming PreQ1, allowing a nucleophilic attack on the C1' of the ribose to form the product. After dissociation, two additional enzymatic reactions on the tRNA convert PreQ1 to queuine (Q), resulting in the hypermodified nucleoside queuosine (7-(((4,5-cis-dihydroxy-2-cyclopenten-1-yl)amino)methyl)-7-deazaguanosine).
  Evidence for the pathway: by sequence model
